Reaction: L-Arginine + N1-Amidinostreptamine 6-phosphate <-> L-Ornithine + Streptidine 6-phosphate (SABIO-RK)